Organism: Salmonella schwarzengrund (strain CVM19633)

Sub-pathway: phosphatidylethanolamine from CDP-diacylglycerol
Step 2 of 2: Phosphatidylserine decarboxylase proenzyme, gene psd (SeSA_A4617), UniProt B4TSE2, EC 4.1.1.65
  a 1,2-diacyl-sn-glycero-3-phospho-L-serine + H(+) = a 1,2-diacyl-sn-glycero-3-phosphoethanolamine + CO2 [RHEA:20828]
  Cofactors: pyruvate
  Location: Cell membrane; Peripheral membrane protein
  Evidence for the pathway: by sequence model

Pathway: phosphatidylethanolamine biosynthesis (phospholipid metabolism) in Salmonella schwarzengrund (strain CVM19633).
